Ascorbic acid biosynthetic process 1 (Mouse)
Organism: Mus musculus
Type: Gene Ontology causal activity model
Gene products: Akr1a1, Gulo, Rgn, Ugdh, Ugp2, Ugt1a6a

Activities:
1. UTP-monosaccharide-1-phosphate uridylyltransferase activity, enabled by Ugp2 [PMID 32286295]
   input: beta-D-glucose 1-phosphate [PMID 32286295]
   provides input for step 2 (Ugdh UDP-glucose 6-dehydrogenase activity)

2. UDP-glucose 6-dehydrogenase activity, enabled by Ugdh [PMID 9737970]
   part of: biosynthetic process (occurs in liver; primary output L-ascorbate)
   provides input for step 3 (Ugt1a6a alpha-glucuronidase activity)

3. alpha-glucuronidase activity, enabled by Ugt1a6a [PMID 10606751, PMID 16689937]
   part of: biosynthetic process (occurs in liver; primary output L-ascorbate) [PMID 10606751]
   provides input for step 4 (Akr1a1 L-glucuronate reductase activity)

4. L-glucuronate reductase activity, enabled by Akr1a1 [PMID 20410296]
   part of: biosynthetic process (occurs in liver; primary output L-ascorbate) [PMID 20410296]
   provides input for step 5 (Rgn gluconolactonase activity)

5. gluconolactonase activity, enabled by Rgn [PMID 16585534]
   part of: biosynthetic process (occurs in liver; primary output L-ascorbate) [PMID 16585534]
   provides input for step 6 (Gulo L-gulonolactone oxidase activity)

6. L-gulonolactone oxidase activity, enabled by Gulo [PMID 10606751, PMID 20410296]
   output: L-ascorbate [PMID 10606751]
   part of: biosynthetic process (occurs in liver; primary output L-ascorbate) [PMID 10606751]